Regulator: SCAND1 (SCAN domain containing 1)
Species: Homo sapiens
Database: CollecTRI2
Regulator class: candidate transcription cofactor
Content: signed links from curated resources and from text mining of abstracts (ExTRI2); counts in brackets are statements of an increase or a decrease

Repressed targets (3):
- CDC37 (cell division cycle 37, HSP90 cochaperone): ExTRI2; PMID 31181782
- ACE (angiotensin I converting enzyme): ExTRI2; PMID 17516655
- HSP90AA1 (heat shock protein 90 alpha family class A member 1): ExTRI2; PMID 36982267

Targets with no sign in the literature, given a negative sign by the database's default rules (1):
- ZNF202 (zinc finger protein 202): TRRUST; PMID 12444922
